Silymarin
organism not stated, Comparative Toxicogenomics Database, MeSH D012838

Interactions in context:
- Silymarin inhibits the reaction [[TNF protein co-treated with IFNG protein] results in increased expression of CCL17 mRNA] (PMID 24216625)
- Silymarin inhibits the reaction [[TNF protein co-treated with IFNG protein] results in increased expression of CCL17 protein] (PMID 24216625)
- Silymarin inhibits the reaction [[TNF protein co-treated with IFNG protein] results in increased expression of CCL22 mRNA] (PMID 24216625)
- Silymarin inhibits the reaction [[TNF protein co-treated with IFNG protein] results in increased expression of CCL22 protein] (PMID 24216625)
- Silymarin inhibits the reaction [[TNF protein co-treated with IFNG protein] results in increased expression of CCL5 protein] (PMID 24216625)
- Silymarin inhibits the reaction [[TNF protein co-treated with IFNG protein] results in increased expression of CXCL8 mRNA] (PMID 24216625)
- Silymarin inhibits the reaction [[TNF protein co-treated with IFNG protein] results in increased expression of CXCL8 protein] (PMID 24216625)
- Silymarin inhibits the reaction [Oleic Acid inhibits the reaction [INS protein results in increased uptake of Glucose]] (PMID 23348005)
- Silymarin inhibits the reaction [Oleic Acid results in decreased susceptibility to INS protein] (PMID 23348005)
